human milk oligosaccharide degradation locus of Bifidobacterium longum subsp. infantis (PUL0368)

Experimentally studied polysaccharide utilization locus (dbCAN-PUL).
Substrate: human milk oligosaccharide
Direction: degradation
Organism: Bifidobacterium longum subsp. infantis
Genome: CP001095.1, 2595574-2636747
Loci: Blon_2332-Blon_2361
Evidence: microarray, Western Blot
PMID: 19033196
CAZyme families: GH2,GH20,GH29,GH33,GH95
Paper: The genome sequence of Bifidobacterium longum subsp. infantis reveals adaptations for milk utilization within the infant microbiome. 19033196, Proc Natl Acad Sci U S A. 2008 Dec 2;105(48):18964-9. doi: 10.1073/pnas.0809584105. Epub 2008 Nov 24.

Following birth, the breast-fed infant gastrointestinal tract is rapidly colonized by a microbial consortium often dominated by bifidobacteria. Accordingly, the complete genome sequence of Bifidobacterium longum subsp. infantis ATCC15697 reflects a competitive nutrient-utilization strategy targeting milk-borne molecules which lack a nutritive value to the neonate. Several chromosomal loci reflect potential adaptation to the infant host including a 43 kbp cluster encoding catabolic genes, extracellular solute binding proteins and permeases predicted to be active on milk oligosaccharides. An examination of in vivo metabolism has detected the hallmarks of milk oligosaccharide utilization via the central fermentative pathway using metabolomic and proteomic approaches. Finally, conservation of gene clusters in multiple isolates corroborates the genomic mechanism underlying milk utilization for this infant-associated phylotype.

Genes in order:

Blon_2332, 1-1533 (-): transporter, TC 2.A.2.2.3
Blon_2333, 1634-2989 (-): transcription factor, DBD-SUPERFAMILY + 0039939
Blon_2334, 3285-6356 (+): CAZyme, GH2
Blon_2335, 6533-8881 (-): CAZyme, GH95
Blon_2336, 8913-10349 (-): CAZyme, GH29
Blon_2337, 10371-10808 (-): RbsD or FucU transport
Blon_2338, 10845-11741 (-): dihydrodipicolinate synthetase
Blon_2339, 11885-12676 (-): short-chain dehydrogenase/reductase SDR
Blon_2340, 12696-13973 (-): Mandelate racemase/muconate lactonizing enzyme, C-terminal domain protein
Blon_2341, 14124-14783 (-): transporter, TC 9.B.28.1.10
Blon_2342, 14923-15885 (-): transporter, TC 3.A.1.1.10
Blon_2343, 15904-16857 (-): transporter, TC 3.A.1.1.10
Blon_2344, 16944-18536 (-): signal transduction protein, SBP_bac_1
Blon_2345, 18739-19701 (-): transporter, TC 3.A.1.1.10
Blon_2346, 19720-20673 (-): transporter, TC 3.A.1.1.10
Blon_2347, 20760-22355 (-): signal transduction protein, SBP_bac_1
Blon_2348, 22490-23674 (-): CAZyme, GH33
Blon_2349, 23840-24796 (-): dihydrodipicolinate synthetase
Blon_2350, 24978-26570 (-): signal transduction protein, SBP_bac_1
Blon_2351, 26947-28551 (-): signal transduction protein, SBP_bac_1
Blon_2352, 28939-30537 (-): signal transduction protein, SBP_bac_1
Blon_2353, 30691-30813 (-): hypothetical protein
Blon_2354, 30990-32585 (-): signal transduction protein, SBP_bac_1
Blon_2355, 32741-34696 (-): CAZyme, GH20
Blon_2356, 34793-35533 (-): Haloacid dehalogenase domain protein hydrolase
Blon_2357, 35567-36859 (-): signal transduction protein, SBP_bac_1
Blon_2358, 36989-38308 (-): beta-lactamase domain protein
Blon_2359, 38292-39110 (-): transporter, TC 3.A.1.1.36
Blon_2360, 39107-40054 (-): transporter, TC 3.A.1.1.4
Blon_2361, 40056-41174 (-): transporter, TC 3.A.1.1.22